Cd86 (MGI:MGI:101773)
GO-CAM causal activity model. Organism: Mus musculus.

Annotated activities:
- Cd86 acts causally upstream of or within defense response to virus [direct assay: PMID 17277142]
- Cd86 acts causally upstream of or within B cell activation [direct assay: PMID 19734906]
- Cd86 acts causally upstream of or within cellular response to lipopolysaccharide [direct assay: PMID 19047410]
- Cd86 acts causally upstream of or within positive regulation of T cell proliferation [genetic interaction: PMID 23793062]
- Cd86 acts causally upstream of or within toll-like receptor signaling pathway [direct assay: PMID 19734906]
Other statements:
- Cd86 (located in external side of plasma membrane (part of astrocyte)) [direct assay: PMID 15314074]
- Cd86 (located in external side of plasma membrane (part of dendritic cell)) [direct assay: PMID 12801066]
- Cd86 (located in external side of plasma membrane (part of microglial cell)) [direct assay: PMID 15314074]
- Cd86 (located in external side of plasma membrane (part of myeloid dendritic cell)) [direct assay: PMID 15240714]
- Cd86 (located in external side of plasma membrane) [direct assay: PMID 14643301]
- Cd86 (located in intracellular membrane-bounded organelle) [direct assay: PMID 16708399]